Curated chemical-gene interactions, Comparative Toxicogenomics Database
Organism: Bos taurus

Interactions in context:
- 3-(6-isobutyl-9-methoxy-1,4-dioxo-1,2,3,4,6,7,12,12a-octahydropyrazino(1',2'-1,6)pyrido(3,4-b)indol-3-yl)propionic acid tert-butyl ester inhibits the reaction [ABCG2 protein polymorphism results in increased export of the compound] (PMID 21821808)
- 3-(6-isobutyl-9-methoxy-1,4-dioxo-1,2,3,4,6,7,12,12a-octahydropyrazino(1',2'-1,6)pyrido(3,4-b)indol-3-yl)propionic acid tert-butyl ester inhibits the reaction [ABCG2 protein results in increased export of the compound] (PMID 21821808)
- ABCG2 protein polymorphism results in increased export of the compound (PMID 21821808)
- ABCG2 protein results in increased export of the compound (PMID 21821808)

Compound: danofloxacin (MeSH C068581)
